One subsystem of iCBG21FR (BioModels MODEL2102050001), a genome-scale metabolic model of Corynebacterium glutamicum ATCC 13032: 23 reactions and 21 genes.

- 2-Oxoglutarate + N2-Acetyl-L-ornithine <=> L-Glutamate + N-Acetyl-L-glutamate 5-semialdehyde in the cytosol. Acetylornithine transaminase (EC 2.6.1.11), encoded by lcl_NC_006958_1_prot_WP_011014334_1_1358 or lcl_NC_006958_1_prot_WP_011015122_1_2318. Rhea 18052, 18050; KEGG R02283; MetaNetX MNXR95388.
- Nicotinamide adenine dinucleotide + H2O + Formaldehyde => Nicotinamide adenine dinucleotide - reduced + 2 H+ + Formate in the cytosol. Aldehyde dehydrogenase  formaldehyde  NAD (EC 1.2.1.46), encoded by lcl_NC_006958_1_prot_WP_003863269_1_315 or lcl_NC_006958_1_prot_WP_011013571_1_326 or lcl_NC_006958_1_prot_WP_011013720_1_527 or lcl_NC_006958_1_prot_WP_011015295_1_2545. Rhea 16428, 16427; KEGG R00604; MetaNetX MNXR95732.
- Nicotinamide adenine dinucleotide + H2O + Acetaldehyde => Nicotinamide adenine dinucleotide - reduced + Acetate + 2 H+ in the cytosol. Aldehyde dehydrogenase (acetaldehyde, NAD) (EC 1.2.1.5, 1.2.1.3), encoded by lcl_NC_006958_1_prot_WP_011013720_1_527 or lcl_NC_006958_1_prot_WP_011015295_1_2545 or lcl_NC_006958_1_prot_WP_011015386_1_2669 or lcl_NC_006958_1_prot_WP_011265946_1_2345. Rhea 25294, 25295; KEGG R00710; MetaNetX MNXR95749.
- H2O + Acetaldehyde + Nicotinamide adenine dinucleotide phosphate => Acetate + Nicotinamide adenine dinucleotide phosphate - reduced + 2 H+ in the cytosol. Aldehyde dehydrogenase (acetaldehyde, NADP) (EC 1.2.1.5, 1.2.1.4, 1.2.1.-), encoded by lcl_NC_006958_1_prot_WP_011013720_1_527 or lcl_NC_006958_1_prot_WP_011015386_1_2669. Rhea 25300, 25301; KEGG R00711; MetaNetX MNXR95750.
- H2O + Nicotinamide adenine dinucleotide + Propanal => Nicotinamide adenine dinucleotide - reduced + Propionate (n-C3:0) + 2 H+ in the cytosol. Aldehyde dehydrogenase  propanal  NAD, encoded by lcl_NC_006958_1_prot_WP_011013720_1_527 or lcl_NC_006958_1_prot_WP_011015295_1_2545. MetaNetX MNXR95751.
- Aminoacetaldehyde + Nicotinamide adenine dinucleotide + H2O => Nicotinamide adenine dinucleotide - reduced + H+ + Glycine in the cytosol. Aldehyde dehydrogenase  aminoacetaldehyde  NAD, encoded by lcl_NC_006958_1_prot_WP_011013720_1_527 or lcl_NC_006958_1_prot_WP_011015295_1_2545. MetaNetX MNXR95752.
- H2O + Nicotinamide adenine dinucleotide + Butanal => Nicotinamide adenine dinucleotide - reduced + 2 H+ + Butyrate (n-C4:0) in the cytosol. Aldehyde dehydrogenase (butanal, NAD), encoded by lcl_NC_006958_1_prot_WP_011013720_1_527 or lcl_NC_006958_1_prot_WP_011015295_1_2545. MetaNetX MNXR95755.
- Nicotinamide adenine dinucleotide + H2O + Hexanal => Nicotinamide adenine dinucleotide - reduced + 2 H+ + Hexanoate (n-C6:0) in the cytosol. Aldehyde dehydrogenase  hexanal  NAD (EC 1.2.1.5, 1.2.1.36, 1.2.1.3, 1.2.1.48), encoded by lcl_NC_006958_1_prot_WP_011013720_1_527 or lcl_NC_006958_1_prot_WP_011015295_1_2545. MetaNetX MNXR95758.
- H+ + L-Aspartate => Beta-Alanine + CO2 in the cytosol. Aspartate 1-decarboxylase (EC 4.1.1.11, 4.1.1.15), encoded by lcl_NC_006958_1_prot_WP_003857183_1_135. Rhea 19497, 19498; KEGG R00489; MetaNetX MNXR96077.
- Beta-Alanine + ATP + (R)-Pantoate => (R)-Pantothenate + AMP + Diphosphate + H+ in the cytosol. Pantothenate synthase (EC 6.3.2.1), encoded by lcl_NC_006958_1_prot_WP_011013399_1_114 or lcl_NC_006958_1_prot_WP_011015311_1_2563. Rhea 10915, 10913; KEGG R02473; MetaNetX MNXR102345.
- Nicotinamide adenine dinucleotide + H2O + Betaine aldehyde => Nicotinamide adenine dinucleotide - reduced + 2 H+ + Glycine betaine in the cytosol. Betaine-aldehyde dehydrogenase (EC 1.2.1.8), encoded by lcl_NC_006958_1_prot_WP_011013720_1_527. Rhea 15305, 15306; KEGG R02565; MetaNetX MNXR96237.
- H2O + Betaine aldehyde + Nicotinamide adenine dinucleotide phosphate => 2 H+ + Nicotinamide adenine dinucleotide phosphate - reduced + Glycine betaine in the cytosol. Betaine-aldehyde dehydrogenase (EC 1.2.1.8), encoded by lcl_NC_006958_1_prot_WP_011013720_1_527. Rhea 30070, 30069; KEGG R02566; MetaNetX MNXR96238.
- Glycolaldehyde + H2O + Nicotinamide adenine dinucleotide => Nicotinamide adenine dinucleotide - reduced + 2 H+ + Glycolate in the cytosol. Glycolaldehyde dehydrogenase (EC 1.2.1.21), encoded by lcl_NC_006958_1_prot_WP_011013720_1_527 or lcl_NC_006958_1_prot_WP_011015295_1_2545. Rhea 20001, 20002; KEGG R01333; MetaNetX MNXR100060.
- Glyoxylate + H2O + Nicotinamide adenine dinucleotide => Nicotinamide adenine dinucleotide - reduced + 2 H+ + Oxalate in the cytosol. Glyoxylate oxidase, encoded by lcl_NC_006958_1_prot_WP_011013720_1_527 or lcl_NC_006958_1_prot_WP_011015295_1_2545 or lcl_NC_006958_1_prot_WP_011015386_1_2669. MetaNetX MNXR100304.
- D-Glyceraldehyde + Nicotinamide adenine dinucleotide + H2O => (R)-Glycerate + Nicotinamide adenine dinucleotide - reduced + 2 H+ in the cytosol. D-Glyceraldehyde dehydrogenase (EC 1.2.1.3), encoded by lcl_NC_006958_1_prot_WP_011013720_1_527 or lcl_NC_006958_1_prot_WP_011015295_1_2545 or lcl_NC_006958_1_prot_WP_011015386_1_2669. Rhea 30784, 30785; KEGG R01752; MetaNetX MNXR100310.
- L-Lactaldehyde + Nicotinamide adenine dinucleotide + H2O => Nicotinamide adenine dinucleotide - reduced + 2 H+ + L-Lactate in the cytosol. Lactaldehyde dehydrogenase (EC 1.2.1.22), encoded by lcl_NC_006958_1_prot_WP_011013720_1_527 or lcl_NC_006958_1_prot_WP_011015295_1_2545 or lcl_NC_006958_1_prot_WP_011015386_1_2669. Rhea 14280, 14277; KEGG R01446; MetaNetX MNXR101018.
- Coenzyme A + Nicotinamide adenine dinucleotide + Propanal <=> Nicotinamide adenine dinucleotide - reduced + Propanoyl-CoA + H+ in the cytosol. Methylmalonate-semialdehyde dehydrogenase (propanol) (EC 1.2.1.87), encoded by lcl_NC_006958_1_prot_WP_011013433_1_159. Rhea 36028, 36027; KEGG R09097; MetaNetX MNXR101664.
- Nicotinamide adenine dinucleotide + Malonate semialdehyde + Coenzyme A => Nicotinamide adenine dinucleotide - reduced + CO2 + Acetyl-CoA in the cytosol. Methylmalonate-semialdehyde dehydrogenase (malonic semialdehyde) (EC 1.2.1.27, 1.2.1.-, 1.2.1.18), encoded by lcl_NC_006958_1_prot_WP_011013433_1_159. Rhea 22993, 22992; KEGG R00705; MetaNetX MNXR101665.
- ATP [cytosol] + H2O [cytosol] + Putrescine [periplasm] => Putrescine [cytosol] + Phosphate [cytosol] + H+ [cytosol] + ADP [cytosol]. Putrescine transport via ABC system (periplasm) (EC 3.6.3.31), encoded by lcl_NC_006958_1_prot_WP_011013479_1_216 or lcl_NC_006958_1_prot_WP_011013642_1_414 or lcl_NC_006958_1_prot_WP_011014540_1_1639 or lcl_NC_006958_1_prot_WP_011265910_1_2133 or (lcl_NC_006958_1_prot_WP_011013642_1_414 and lcl_NC_006958_1_prot_WP_011013644_1_416) or (lcl_NC_006958_1_prot_WP_011014540_1_1639 and lcl_NC_006958_1_prot_WP_011015122_1_2318). Rhea 29995, 29996; MetaNetX MNXR103338.
- 2-Oxoglutarate + Putrescine => L-Glutamate + 4-Aminobutanal in the cytosol. Putrescine Transaminase (EC 2.6.1.29, 2.6.1.82), encoded by lcl_NC_006958_1_prot_WP_011015122_1_2318. Rhea 23818, 23819; KEGG R01155; MetaNetX MNXR103337.
- 4-Aminobutanal + H2O + Nicotinamide adenine dinucleotide => 4-Aminobutanoate + Nicotinamide adenine dinucleotide - reduced + 2 H+ in the cytosol. Aminobutyraldehyde dehydrogenase (EC 1.2.1.3, 1.2.1.-, 1.2.1.19), encoded by lcl_NC_006958_1_prot_WP_011013661_1_441 or lcl_NC_006958_1_prot_WP_011013720_1_527 or lcl_NC_006958_1_prot_WP_011015295_1_2545. Rhea 19105, 19106; KEGG R02549; MetaNetX MNXR95191.
- 2-Oxoglutarate + 4-Aminobutanoate => L-Glutamate + Succinic semialdehyde in the cytosol. 4-aminobutyrate transaminase (EC 2.6.1.19), encoded by lcl_NC_006958_1_prot_WP_011013682_1_467 or lcl_NC_006958_1_prot_WP_011015122_1_2318. Rhea 23354, 23353; KEGG R01648; MetaNetX MNXR95186.
- H2O + Nicotinamide adenine dinucleotide phosphate + Succinic semialdehyde => Succinate + 2 H+ + Nicotinamide adenine dinucleotide phosphate - reduced in the cytosol. Succinate-semialdehyde dehydrogenase (NADP) (EC 1.2.1.79, 1.2.1.16), encoded by lcl_NC_006958_1_prot_WP_011013348_1_51 or lcl_NC_006958_1_prot_WP_011013720_1_527 or lcl_NC_006958_1_prot_WP_011015326_1_2588. Rhea 13214, 13213; KEGG R00714; MetaNetX MNXR104541.

Genes: lcl_NC_006958_1_prot_WP_011013682_1_467, lcl_NC_006958_1_prot_WP_011015122_1_2318, lcl_NC_006958_1_prot_WP_011013661_1_441, lcl_NC_006958_1_prot_WP_011013720_1_527, lcl_NC_006958_1_prot_WP_011015295_1_2545, lcl_NC_006958_1_prot_WP_011014334_1_1358, lcl_NC_006958_1_prot_WP_003863269_1_315, lcl_NC_006958_1_prot_WP_011013571_1_326, lcl_NC_006958_1_prot_WP_011015386_1_2669, lcl_NC_006958_1_prot_WP_011265946_1_2345, lcl_NC_006958_1_prot_WP_003857183_1_135, lcl_NC_006958_1_prot_WP_011013433_1_159, lcl_NC_006958_1_prot_WP_011013399_1_114, lcl_NC_006958_1_prot_WP_011015311_1_2563, lcl_NC_006958_1_prot_WP_011013479_1_216, lcl_NC_006958_1_prot_WP_011013642_1_414, lcl_NC_006958_1_prot_WP_011014540_1_1639, lcl_NC_006958_1_prot_WP_011265910_1_2133, lcl_NC_006958_1_prot_WP_011013644_1_416, lcl_NC_006958_1_prot_WP_011013348_1_51, lcl_NC_006958_1_prot_WP_011015326_1_2588

Subsystem: G cgb00410